Possible Homo sapiens genes, matched automatically to the figure's text: CXCL12, DGKA, TNFSF13B, TNFSF13, HYAL3, HYAL4, PTGS2, POSTN, ODAM
Possible Mus musculus genes, matched automatically to the figure's text: Cxcl12, Dgka, Tnfsf13b, Tnfsf13, Hyal3, Hyal4, Ptgs2, Postn, Odam

Caption: Using Ingenuity Pathway Analysis, the genes and proteins associated with periodontal disease were combined with GM-CSF and TSLP nodes. Interacting terms between GM-CSF or TSLP and the periodontal associated protein network were generated and are depicted in the figure. AR, androgen receptor; CD200R1, CD200 receptor 1; CSF2, granulocyte macrophage colony stimulating factor; CTSC, cathepsin C; CXCL12, C-X-C motif chemokine ligand 12; DGKA, diacylglycerol kinase alpha; ELN, elastin; FERMT1, fermitin family member 1; HMGCR, 3-hydroxy-3-methylglutaryl-CoA reductase; HYAL1, hyaluronoglucosaminidase 1;HYAL2, hyaluronoglucosaminidase 2; HYAL3, hyaluronoglucosaminidase 3; HYAL4, hyaluronoglucosaminidase 4; IL1, interleukin 1; IL10, interleukin 10; IL17A, interleukin 17A; IL18, interleukin 18; IL21, interleukin 21; MMP1, matrix metallopeptidase 1; MMP12, matrix metallopeptidase 12; MMP8, matrix metallopeptidase 8; ODAM, odontogenic, ameloblast associated; POSTN, periostin; PTGS1, prostaglandin-endoperoxide synthase 1; PTGS2, prostaglandin-endoperoxide synthase 2; SCN10A, sodium voltage-gated channel alpha subunit 10; SCN1A, sodium voltage-gated channel alpha subunit 1; SCN1B, sodium voltage-gated channel beta subunit 1; SCN5A, sodium voltage-gated channel alpha subunit 5; SCN9A, sodium voltage-gated channel alpha subunit 9; TNFSF13, TNF superfamily member 13; TNFSF13B, TNF superfamily member 13b; TSLP, thymic stromal lymphopoietin.
Paper: Tuning Cytokines Enriches Dendritic Cells and Tregs in the Periodontium. R. Warren Sands, et al. J Periodontol. ;91(11):1475-1485. PMC7483931, F1
Pathway figure: Periodontal disease associated genes and proteins have multiple possible interactions with GM-CSF and TSLP
